uts2r3 (ZFIN:ZDB-GENE-100922-123)
Organism: Danio rerio
Type: Gene Ontology causal activity model

Annotated activities:
- uts2r3 acts causally upstream of or within skeletal system development [mutant phenotype: PMID 30420648]